EC 6.5.1.1: DNA ligase (ATP) (BRENDA) (part 5 of 9)
Reaction: ATP + (deoxyribonucleotide)n-3'-hydroxyl + 5'-phospho-(deoxyribonucleotide)m = (deoxyribonucleotide)n+m + AMP + diphosphate

Protein in Drosophila melanogaster: DNA ligase I and II [Lindahl 1992, Lasko 1990a, Takahashi 1990, Takahashi 1987]; studied in [Tomkinson 1997, Rabin 1987, Rabin 1986, Yutin 2009]
Natural substrates and products in Drosophila melanogaster: ATP + (deoxyribonucleotide)n + (deoxyribonucleotide)m -> ? [Lindahl 1992, Tomkinson 1997]; ATP + (deoxyribonucleotide)n + (deoxyribonucleotide)m -> ? (DNA ligase is biologically active to endonucleolytically cleaved pBR322 DNA) [Rabin 1986]; ATP + (deoxyribonucleotide)n + (deoxyribonucleotide)m -> AMP + diphosphate + (deoxyribonucleotide)n+m [Yutin 2009]
Substrates and products in Drosophila melanogaster: ATP + (deoxyribonucleotide)n + (deoxyribonucleotide)m -> AMP + diphosphate + (deoxyribonucleotide)n+m (DNA ligase I: performs blunt end ligation of DNA in presence of glycol, can ligate (rA)*poly(dT) hybrid substrate, unable to join oligo(rA)*poly(rU), unable to join oligo(dT)*poly(rA)) [Lindahl 1992]; ATP + (deoxyribonucleotide)n + (deoxyribonucleotide)m -> AMP + diphosphate + (deoxyribonucleotide)n+m (DNA ligase III: repairs single-strand breaks in DNA, but is unable to perform either blunt end ligation or AMP-dependent relaxation of supercoiled DNA. The enzyme can join both the oligo(dT)*poly(rA) and oligo(rA)*poly(dT) hybrid substrates) [Lindahl 1992]; ATP + (deoxyribonucleotide)n + (deoxyribonucleotide)m -> AMP + diphosphate + (deoxyribonucleotide)n+m (DNA ligase II: can catalyze joining of an oligo(dT)*poly(rA)) [Lindahl 1992]; ATP + (deoxyribonucleotide)n + (deoxyribonucleotide)m -> AMP + diphosphate + (deoxyribonucleotide)n+m [Tomkinson 1997, Rabin 1986, Takahashi 1990]; ATP + (deoxyribonucleotide)n + (deoxyribonucleotide)m -> AMP + diphosphate + (deoxyribonucleotide)n+m (can join a 3'-hydroxyl terminus of DNA to a 5'-hydroxyl terminus of RNA, can join oligo(rA)12*poly(dT), blunt end joining in presence of polyethylene glycol) [Lasko 1990a]; ATP + (deoxyribonucleotide)n + (deoxyribonucleotide)m -> AMP + diphosphate + (deoxyribonucleotide)n+m (inability to ligate oligo(dT)*poly(rA)) [Lasko 1990a]; 5'-O-(3-Thio)adenosine triphosphate + (deoxyribonucleotide)n + (deoxyribonucleotide)m -> 5'-O-(3-Thio)adenosine monophosphate + diphosphate + (deoxyribonucleotide)n+m [Rabin 1987]; ATP + (deoxyribonucleotide)n + (deoxyribonucleotide)m -> AMP + diphosphate + (deoxyribonucleotide)n+m (overview: activity of DNA ligase on ribo- and deoxyribopolymer substrates) [Rabin 1987]; ATP + (deoxyribonucleotide)n + (deoxyribonucleotide)m -> AMP + diphosphate + (deoxyribonucleotide)n+m (reverse reaction: incubation of superhelical closed circular DNA molecules with the enzyme and AMP results in the production of a population of DNA molecules which have lost most of their superhelical density) [Rabin 1987]; ATP + (deoxyribonucleotide)n + (deoxyribonucleotide)m -> AMP + diphosphate + (deoxyribonucleotide)n+m (p(dT)7U can be joined when annealed with poly(dA), joining of oligonucleotides containing a single mismatched nucleotide at their 3'-hydroxyl termini, as well as DNA containing short, complementary 5'-protruding ends, and in the presence of glycol 6000, blunt-ended duplex DNA) [Rabin 1987]
Substrates and products in Drosophila melanogaster: ATP + (deoxyribonucleotide)n + (deoxyribonucleotide)m -> AMP + diphosphate + (deoxyribonucleotide)n+m (in addition to joining DNA to DNA the enzyme can join the 5'-phosphoryl terminus of RNA to the 3'-hydroxyl terminus of DNA or RNA, when they are annealed with DNA) [Rabin 1987]; ATP + (deoxyribonucleotide)n + (deoxyribonucleotide)m -> AMP + diphosphate + (deoxyribonucleotide)n+m (DNA ligase I and II ligate 5'-phosphoryl and 3'-hydroxyl groups in oligo(dT) in the presence of poly(dA). DNA ligase II can join oligo(dT)*poly(rA)) [Takahashi 1987]
Cofactors in Drosophila melanogaster: ATP [Yutin 2009]
Metals and ions in Drosophila melanogaster: DNA ligase I is active at low salt concentrations, 0-30 mM KCl, DNA ligase II is active at high salt concentrations, 50-100 mM KCl [Takahashi 1987]
Activators (+) in Drosophila melanogaster: dithiothreitol (required for optimal activity of DNA ligase I, but not for DNA ligase II activity) [Takahashi 1987]; polyvinyl alcohol (required for optimal activity of DNA ligase I but not for DNA ligase II activity) [Takahashi 1987]
Inhibitors (-) in Drosophila melanogaster: dATP [Rabin 1987]; NEM [Rabin 1986, Takahashi 1987]
KM in Drosophila melanogaster: 0.0016 mM for ATP [Lindahl 1992, Rabin 1987]; 0.001 mM for ATP [Lasko 1990a]; 0.001 mM for ATP (p(dT)20 annealed with poly(dA)) [Rabin 1987]; 0.0027 mM for ATP (DNA ligase I) [Takahashi 1987]; 0.03 mM for ATP (DNA ligase II) [Takahashi 1987]
Localisation in Drosophila melanogaster: nucleus [Lindahl 1992, Tomkinson 1997, Lasko 1990a]; cytoplasm (DNA ligase I) [Takahashi 1987]; nucleus (DNA ligase II) [Takahashi 1987]
Source tissue in Drosophila melanogaster: egg (unfertilized, high activity of DNA ligase) [Lindahl 1992, Rabin 1986]; embryo [Lindahl 1992, Lasko 1990a, Rabin 1987, Rabin 1986, Takahashi 1990, Takahashi 1987]; DNA ligase I correlates well with changes in DNA replication during development, the level of DNA ligase II activity does not change significantly between different developmental stages [Lindahl 1992]; pupa (highest activity) [Takahashi 1990]
Subunits in Drosophila melanogaster: x * 83000-86000, SDS-PAGE [Lindahl 1992]; monomer [Lindahl 1992, Rabin 1987]; monomer (1 * 83000, SDS-PAGE) [Rabin 1986]
Molecular weight in Drosophila melanogaster: 79800 Da (gel filtration) [Rabin 1986]; 83000 Da (1 * 83000, SDS-PAGE) [Rabin 1986]
pH optimum in Drosophila melanogaster: 7.8-8.1 (DNA ligase II) [Takahashi 1990]; 8-8.5 (DNA ligase I) [Takahashi 1990]
Stability in Drosophila melanogaster: very susceptible to proteolysis [Lindahl 1992]; retains 90% of its activity after 3 cycles of freeze-thawing [Rabin 1986]
Storage in Drosophila melanogaster: -80°C, stable for at least 12 months [Rabin 1986]; 0°C, stable for at least 6 months [Rabin 1986]
Purification in Drosophila melanogaster: DNA ligase I, DNA ligase II partial [Lindahl 1992]; DNA ligase II [Lindahl 1992, Rabin 1987]
Names used in Drosophila melanogaster: ATP-dependent DNA ligase [Yutin 2009]

Protein in Mycobacterium tuberculosis: ATP-dependent ligase LigB; ATP-dependent ligase LigC; ATP-dependent ligase LigD [Gong 2004]; studied in [Pitcher 2005, Akey 2006, Wright 2010]
Natural substrates and products in Mycobacterium tuberculosis: ATP + (deoxyribonucleotide)n + (deoxyribonucleotide)m -> AMP + diphosphate + (deoxyribonucleotide)n+m (ATP-dependent ligase LigB displays vigorous nick sealing activity in presence of NAD+ and ATP) [Gong 2004]; ATP + (deoxyribonucleotide)n + (deoxyribonucleotide)m -> AMP + diphosphate + (deoxyribonucleotide)n+m (ATP-dependent ligase LigC displays weak nick joining activity and generates high levels of DNA adenylate intermediate) [Gong 2004]; ATP + (deoxyribonucleotide)n + (deoxyribonucleotide)m -> AMP + diphosphate + (deoxyribonucleotide)n+m (ATP-dependent ligase LigD displays weak nick joining activity and generates high levels of DNA adenylate intermediate) [Gong 2004]
Substrates and products in Mycobacterium tuberculosis: ATP + (deoxyribonucleotide)n + (deoxyribonucleotide)m -> AMP + diphosphate + (deoxyribonucleotide)m+n (the polymerase domain has DNA-dependent RNA primase activity, catalysing the synthesis of unprimed oligoribonucleotides on single-stranded DNA templates. The polymerase domain can also extend DNA in a template-dependent manner. The ligase domain catalyses the sealing of nicked double-stranded DNA designed to mimic a double-strand break, consistent with the role of Mt-Lig in non-homologous end-joining. The nuclease domain did not function independently as a 3'-5' exonuclease. Both the polymerase and ligase domains bind DNA in vitro, the latter with considerably higher affinity) [Pitcher 2005]; ATP + (deoxyribonucleotide)n + (deoxyribonucleotide)m -> AMP + diphosphate + (deoxyribonucleotide)m+n [Wright 2010]; the PolDom domain of LigD is required for efficient and accurate DNA repair and increases deletions in re-circularized plasmid DNA when expressed with Ku protein in Escherichia coli. The LigDom domain of LigD can function in Ku-dependent repair [Wright 2010]
Cofactors in Mycobacterium tuberculosis: ATP [Wright 2010]
Metals and ions in Mycobacterium tuberculosis: Mg2+ (LigD has 3'-5' single-stranded DNA exonuclease activity that requires magnesium or manganese) [Wright 2010]; Mn2+ (LigD has 3'-5' single-stranded DNA exonuclease activity that requires magnesium or manganese) [Wright 2010]
KM in Mycobacterium tuberculosis: 0.34 mM for ATP (ATP-dependent ligase LigB) [Gong 2004]
Expression in Mycobacterium tuberculosis: up-regulated (LigD protein is only expressed when 0.2% L-arabinose is added to the culture) [Wright 2010]
Variants in Mycobacterium tuberculosis: D483A (mutant protein is inert in the ligase adenylylation reaction) [Akey 2006]; E530A (mutant protein is inert in the ligase adenylylation reaction) [Akey 2006]; E613A (mutant protein is inert in the ligase adenylylation reaction) [Akey 2006]; K481A (mutant protein is inert in the ligase adenylylation reaction) [Akey 2006]; K635A (mutant is active in autoadenylylation as wild-type LigD, consistent with its retention of overall nick-joining function) [Akey 2006]; K637A (mutant enzyme forms about one-fourth the level of ligase-AMP compared to wild-type enzyme. Complete loss of function of overall nick ligation) [Akey 2006]; H373A (mutant without 3'-5' single-stranded DNA exonuclease activity) [Wright 2010]
Subunits in Mycobacterium tuberculosis: monomer (ATP-dependent ligase LigB) [Gong 2004]; monomer (ATP-dependent ligase LigC) [Gong 2004]; monomer (ATP-dependent ligase LigD) [Gong 2004]; x * about 100000, SDS-PAGE [Wright 2010]
Crystal structure in Mycobacterium tuberculosis: the C-terminal ligase domain of selenomethioninyl-substituted MtuLigD is crystallized by vapor diffusion using a precipitant solution containing PEG-3000 and ZnCl2. Crystals belonged to the space group P3(2)21 (a = b = 57.1 A, c = 369.0 A). 2.4 A crystal structure of the ligase domain of Mycobacterium LigD, captured as the covalent ligase-AMP intermediate with a divalent metal in the active site [Akey 2006]
Cloning in Mycobacterium tuberculosis: ATP-dependent ligase LigB is produced in Escherichia coli as a His10-LigB fusion protein [Gong 2004]; ATP-dependent ligase LigC is produced in Escherichia coli as a His10-LigC fusion protein [Gong 2004]; ATP-dependent ligase LigD is produced in Escherichia coli as a His10-LigD fusion protein [Gong 2004]; separate polymerase, nuclease and ligase domains of Mt-Lig are cloned individually, over-expressed in Escherichia coli B834 [Pitcher 2005]; expressed in Escherichia coli BW23474 cells [Wright 2010]
Purification in Mycobacterium tuberculosis: His10-LigB fusion protein expressed in Escherichia coli [Gong 2004]; His10-LigC fusion protein expressed in Escherichia coli [Gong 2004]; His10-LigD fusion protein expressed in Escherichia coli [Gong 2004]; separate polymerase, nuclease and ligase domains of Mt-Lig cloned individually and over-expressed in Escherichia coli B834 [Pitcher 2005]
Names used in Mycobacterium tuberculosis: ATP-dependent ligase LigB [Gong 2004]; ATP-dependent ligase LigC [Gong 2004]; ATP-dependent ligase LigD [Gong 2004]; LigB [Gong 2004]; LigC [Gong 2004]; LigD [Gong 2004, Akey 2006, Wright 2010]; MtuLigB [Gong 2004]; MtuLigC [Gong 2004]; MtuLigD [Gong 2004]; Mt-Lig [Pitcher 2005]; NHEJ DNA repair ligase [Pitcher 2005]; DNA ligase D [Akey 2006]; adenosine triphosphate-dependent ligase [Wright 2010]; ATP-dependent ligase [Wright 2010]; ligase D [Wright 2010]

Protein in Mus musculus: studied in [Teraoka 1984, Mills 2004, Cohen 2006, Gao 2011, Simsek 2011a, Simsek 2011b]; DNA ligase I and II [Higashitani 1990]
Natural substrates and products in Mus musculus: ATP + (deoxyribonucleotide)n + (deoxyribonucleotide)m -> ? (DNA ligase II might work at the final step of meiotic recombination reaction) [Higashitani 1990]; ATP + (deoxyribonucleotide)n + (deoxyribonucleotide)m -> AMP + diphosphate + (deoxyribonucleotide)m+n (protein Rad54 and DNA ligase IV cooperate to support cellular proliferation, repair spontaneous double-strand breaks, and prevent chromosome and single chromatid aberrations) [Mills 2004]; ATP + (deoxyribonucleotide)n + (deoxyribonucleotide)m -> AMP + diphosphate + (deoxyribonucleotide)n+m (DNA ligase IV is engaged in extrachromosomal circular major satellite synthesis) [Cohen 2006]
Substrates and products in Mus musculus: ATP + (deoxyribonucleotide)n + (deoxyribonucleotide)m -> AMP + diphosphate + (deoxyribonucleotide)n+m [Teraoka 1984, Higashitani 1990]; ATP + DNA -> AMP + diphosphate + ? [Teraoka 1984]; ATP + (deoxyribonucleotide)n + (deoxyribonucleotide)m -> AMP + diphosphate + (deoxyribonucleotide)m+n [Simsek 2011b]
Cofactors in Mus musculus: ATP [Simsek 2011a]
Metals and ions in Mus musculus: Mg2+ (required) [Teraoka 1984]; Mg2+ (Km: 3 mM) [Teraoka 1984]; Zn2+ (Lig3 contains a zinc finger) [Simsek 2011a]
KM in Mus musculus: 0.0002 mM for DNA (nicked DNA) [Teraoka 1984]; 0.003 mM for ATP [Teraoka 1984]
Function in Mus musculus: malfunction (inactivation of Lig3 in the mouse nervous system results in mitochondrial DNA loss leading to profound mitochondrial dysfunction, disruption of cellular homeostasis and incapacitating ataxia. Lig3 inactivation causes cardiac failure associated with defective mitochondrial function) [Gao 2011]; physiological function (DNA ligase III 3 is a key ligase during base excision repair. DNA ligase III is critical for mitochondrial DNA integrity but not Xrcc1-mediated nuclear DNA repair) [Gao 2011]; malfunction (loss of Lig3 is not associated with sensitivity to several DNA-damaging agents or with increased sister-chromatid exchange) [Simsek 2011a]; physiological function (the mitochondrial, but not nuclear, Lig3 is required for cellular viability) [Simsek 2011a]; malfunction (deletion of Lig3 results in cellular lethality. Translocations are reduced in frequency in the absence of Lig3. alternative nonhomologous end-joining is impaired with Lig3 loss. Deletion of the zinc finger domain of Lig3, but not the XRCC1-interacting BRCT domain, affects translocation frequency and outcome) [Simsek 2011b]; physiological function (Lig3 promotes alternative nonhomologous end-joining during chromosomal translocation formation. Lig3 is essential for mitochondrial DNA metabolism) [Simsek 2011b]
Localisation in Mus musculus: nucleus [Higashitani 1990, Simsek 2011a]; mitochondrion [Gao 2011, Simsek 2011a, Simsek 2011b]
Source tissue in Mus musculus: Ehrlich ascites carcinoma cell [Teraoka 1984]; liver [Teraoka 1984, Higashitani 1990]; bone marrow [Higashitani 1990]; spermatocyte (highest activity) [Higashitani 1990]; spermatogonium (premeiotic, high activity) [Higashitani 1990]; testis [Higashitani 1990]; brain cortex [Gao 2011]; cerebellum [Gao 2011]; embryonic stem cell [Simsek 2011a]
Subunits in Mus musculus: x * 120000, SDS-PAGE [Teraoka 1984]; monomer (1 * 95000, DNA ligase I, SDS-PAGE) [Higashitani 1990]; monomer (1 * 65000, DNA ligase II, SDS-PAGE) [Higashitani 1990]; x * 110000, SDS-PAGE [Gao 2011]
Molecular weight in Mus musculus: 120000 Da (x * 120000, SDS-PAGE) [Teraoka 1984]; 240000 Da (gel filtration) [Teraoka 1984]; 65000 Da (1 * 65000, DNA ligase II, SDS-PAGE) [Higashitani 1990]; 95000 Da (1 * 95000, DNA ligase I, SDS-PAGE) [Higashitani 1990]; 110000 Da (x * 110000, SDS-PAGE) [Gao 2011]
Stability in Mus musculus: Lig3 stability depends upon its nuclear binding partner Xrcc1 [Gao 2011]
Purification in Mus musculus: DNA ligase I and II [Higashitani 1990]
Names used in Mus musculus: DNA ligase IV [Mills 2004, Cohen 2006]; Lig4 [Mills 2004]; DNA ligase III [Gao 2011, Simsek 2011a, Simsek 2011b]; Lig3 [Gao 2011, Simsek 2011a, Simsek 2011b]; ligase III [Gao 2011]; ATP-dependent DNA ligase [Simsek 2011a]

Protein in Pseudomonas aeruginosa: studied in [Zhu 2005a, Zhu 2005b, Zhu 2005c, Zhu 2010, de Ory 2016]
Natural substrates and products in Pseudomonas aeruginosa: potential role of the LigD 3'-ribonuclease and 3'-phosphatase activities of DNA ligase D in healing damaged ends via ribonucleotide incorporation at non-homologous end joining junctions [Zhu 2005a]; ATP + (deoxyribonucleotide)n + (deoxyribonucleotide)m -> AMP + diphosphate + (deoxyribonucleotide)m+n (catalyzes end-healing and end-sealing steps during nonhomologous end joining) [Zhu 2005b]; ATP + (deoxyribonucleotide)n + (deoxyribonucleotide)m -> AMP + diphosphate + (deoxyribonucleotide)n+m [Zhu 2010]; ATP + (deoxyribonucleotide)n-3'-hydroxyl + 5'-phospho-(deoxyribonucleotide)m -> (deoxyribonucleotide)n+m + AMP + diphosphate [de Ory 2016]; ATP + [DNA ligase]-L-lysine -> [DNA ligase]-N6-(5'-adenylyl)-L-lysine + diphosphate [de Ory 2016]
Substrates and products in Pseudomonas aeruginosa: ATP + (deoxyribonucleotide)n + (deoxyribonucleotide)m -> AMP + diphosphate + (deoxyribonucleotide)m+n (intrinsic polymerase function resident within an autonomous C-terminal polymerase domain, LigD-(533840), that flanks an autonomous DNA ligase domain, LigD-(188527)) [Zhu 2005c]; the enzyme also has an intrinsic 5'-2-deoxyribose-5-phosphate lyase activity located at the N-terminal ligase domain that in coordination with the polymerization and ligase activities allows efficient repairing of 2'-deoxyuridine-containing DNA in an in vitro reconstituted base excision repair reaction [de Ory 2016]
Cofactors in Pseudomonas aeruginosa: ATP [Zhu 2010]
Metals and ions in Pseudomonas aeruginosa: Co2+ (nick sealing by LigD in the presence of 0.1 mM ATP requires a divalent cation cofactor. Cobalt supports the conversion of the 12-mer pDNA strand to a 24-mer which es elongated to 25-mer and 26-mer products) [Zhu 2005c]; Mg2+ (nick sealing by LigD in the presence of 0.1 mM ATP requires a divalent cation cofactor. Magnesium supports the conversion of the 12-mer pDNA strand to a discrete 24-mer ligation product. An additional minor species corresponding to AppDNA is also produced) [Zhu 2005c]; Mn2+ (nick sealing by LigD in the presence of 0.1 mM ATP requires a divalent cation cofactor. Conversion of the 12-mer pDNA strand results in ligated products consisting of a triplet of 24-, 25-, and 26-mer species. In addition, manganese prompted the appearance of discrete radiolabeled 13- and 14-mer species) [Zhu 2005c]
Function in Pseudomonas aeruginosa: physiological function (protein Ku and DNA ligase D are the central agents of the bacterial nonhomologous end joining pathway of DNA double strand break repair) [Zhu 2010]
Variants in Pseudomonas aeruginosa: D15A (3'-ribonuclease activity with D10R2 primer-template is 110% of wild-type activity, 3'-phosphomonoesterase activity with D11-p primer-template is 3.3% of wild-type activity, 3'-phosphomonoesterase activity with D9R1-p primer template is 4.9% of wild-type activity) [Zhu 2005b]; D83A (3'-ribonuclease activity with D10R2 primer-template is 57% of wild-type activity, 3'-phosphomonoesterase activity with D11-p primer-template is 51% of wild-type activity, 3'-phosphomonoesterase activity with D9R1-p primer template is 70% of wild-type activity) [Zhu 2005b]; E21A (3'-ribonuclease activity with D10R2 primer-template is 130% of wild-type activity, 3'-phosphomonoesterase activity with D11-p primer-template is less than 0.1% of wild-type activity, 3'-phosphomonoesterase activity with D9R1-p primer template is less than 0.1% of wild-type activity) [Zhu 2005b]; H42A (3'-ribonuclease activity with D10R2 primer-template is less than 0.1% of wild-type activity, 3'-phosphomonoesterase activity with D11-p primer-template is less than 0.1% of wild-type activity, 3'-phosphomonoesterase activity with D9R1-p primer template is 0.2% of wild-type activity) [Zhu 2005b]; H48A (3'-ribonuclease activity with D10R2 primer-template is less than 0.1% of wild-type activity, 3'-phosphomonoesterase activity with D11-p primer-template is 0.8% of wild-type activity, 3'-phosphomonoesterase activity with D9R1-p primer template is 0.2% of wild-type activity) [Zhu 2005b]; K66A (3'-ribonuclease activity with D10R2 primer-template is 2.9% of wild-type activity, 3'-phosphomonoesterase activity with D11-p primer-template is 28% of wild-type activity, 3'-phosphomonoesterase activity with D9R1-p primer template is 48% of wild-type activity) [Zhu 2005b]; Q40A (3'-ribonuclease activity with D10R2 primer-template is 41% of wild-type activity, 3'-phosphomonoesterase activity with D11-p primer-template is 6.7% of wild-type activity, 3'-phosphomonoesterase activity with D9R1-p primer template is 8.6% of wild-type activity) [Zhu 2005b]; R14A (3'-ribonuclease activity with D10R2 primer-template is 77% of wild-type activity, 3'-phosphomonoesterase activity with D11-p primer-template is 0.2% of wild-type activity, 3'-phosphomonoesterase activity with D9R1-p primer template is 0.1% of wild-type activity) [Zhu 2005b]; R46A (3'-ribonuclease activity with D10R2 primer-template is 16% of wild-type activity, 3'-phosphomonoesterase activity with D11-p primer-template is 19% of wild-type activity, 3'-phosphomonoesterase activity with D9R1-p primer template is 67% of wild-type activity) [Zhu 2005b]
Variants in Pseudomonas aeruginosa: R76A (3'-ribonuclease activity with D10R2 primer-template is 1.1% of wild-type activity, 3'-phosphomonoesterase activity with D11-p primer-template is 16% of wild-type activity, 3'-phosphomonoesterase activity with D9R1-p primer template is 44% of wild-type activity) [Zhu 2005b]; Y88A (3'-ribonuclease activity with D10R2 primer-template is 7.1% of wild-type activity, 3'-phosphomonoesterase activity with D11-p primer-template is 0.2% of wild-type activity, 3'-phosphomonoesterase activity with D9R1-p primer template is less than 0.1% of wild-type activity) [Zhu 2005b]
Subunits in Pseudomonas aeruginosa: monomer [Zhu 2005c]
Cloning in Pseudomonas aeruginosa: expressed in Escherichia coli as His-tagged enzyme [Zhu 2010]; expressed in Escherichia coli BL21(DE3) cells [de Ory 2016]
Purification in Pseudomonas aeruginosa: nickel agarose column chromatography [Zhu 2010]; Ni-NTA column chromatography [de Ory 2016]
Names used in Pseudomonas aeruginosa: DNA ligase D [Zhu 2005a, Zhu 2005b, Zhu 2010]; PaeLigD [Zhu 2005a]; LigD [Zhu 2005b, Zhu 2005c, de Ory 2016]; ATP-dependent DNA ligase [Zhu 2010, de Ory 2016]; LigD (LigD is a large multifunctional enzyme consisting of an ATP-dependent ligase domain, a polymerase domain, and a 3'-phosphoesterase domain) [Zhu 2010]; DNA repair ligase D [de Ory 2016]

Protein in Escherichia phage T7: studied in [Engler 1982, Maunders 1993, Subramanya 1996, Shuman 1996, Doherty 1996, Montecuccho 1990, Cao 2002, Doherty 1999]; 1.3 (P00969) [Tomkinson 2006]
Natural substrates and products in Escherichia phage T7: ATP + (deoxyribonucleotide)n + (deoxyribonucleotide)m -> ? (mutants fail to produce progeny phage when grown on ligase-deficient strains of E. coli) [Engler 1982]; ATP + (deoxyribonucleotide)n + (deoxyribonucleotide)m -> AMP + diphosphate + (deoxyribonucleotide)m+n [Cao 2002, Doherty 1999]
Substrates and products in Escherichia phage T7: ATP + (deoxyribonucleotide)n + (deoxyribonucleotide)m -> AMP + diphosphate + (deoxyribonucleotide)n+m (DNA ligase joins oligo(dT)*poly(A)) [Engler 1982]; dATP + (deoxyribonucleotide)n + (deoxyribonucleotide)m -> dAMP + diphosphate + (deoxyribonucleotide)n+m (at 35-50% of the activity relative to ATP) [Engler 1982]; ATP-diphosphate exchange reaction [Engler 1982, Maunders 1993, Doherty 1996]; ATP + (deoxyribonucleotide)n + (deoxyribonucleotide)m -> AMP + diphosphate + (deoxyribonucleotide)n+m [Maunders 1993, Subramanya 1996, Montecuccho 1990]; ATP + (deoxyribonucleotide)n + (deoxyribonucleotide)m -> AMP + diphosphate + (deoxyribonucleotide)n+m (active on single-stranded RNA) [Shuman 1996]; ATP + (deoxyribonucleotide)n + (deoxyribonucleotide)m -> AMP + diphosphate + (deoxyribonucleotide)n+m (can ligate nicked, cohesive, and blunt-ended DNA fragments) [Doherty 1996]; ATP + (deoxyribonucleotide)n + (deoxyribonucleotide)m -> AMP + diphosphate + (deoxyribonucleotide)m+n (both nick sealing and blunt end ligation) [Cao 2002]; the ATP-dependent DNA ligase from bacteriophage T7 is a two-domain ligase: the adenylation or nucleotide-binding domain binds ATP and is connected to an OB-fold domain by a flexible linker. The ATP-binding pocket within the amino-terminal domain of bacteriophage T7 is formed by two antiparallel beta-sheets flanked by R-helices [Tomkinson 2006]
Activators (+) in Escherichia phage T7: Reducing agent (reducing agents, e.g. 2-mercaptoethanol or dithiothreitol required) [Engler 1982, Maunders 1993]
Inhibitors (-) in Escherichia phage T7: dATP [Engler 1982, Maunders 1993]; AMPPNP (nonhydrolyzable ATP analogue) [Doherty 1996]; EDTA [Doherty 1996]
KM in Escherichia phage T7: 0.0003 mM for ATP (ATP-diphosphate exchange reaction) [Engler 1982, Doherty 1996]; 0.004 mM for dATP (dATP-diphosphate exchange reaction) [Engler 1982]; 0.006 mM for ATP (joinig reaction) [Engler 1982, Doherty 1996]; 0.006 mM for ATP (dATP) [Doherty 1996]
Variants in Escherichia phage T7: K159L (adenylation site mutant, aboragates the ability of the ligase to covalently link to an AMP moiety) [Cao 2002]
Subunits in Escherichia phage T7: monomer [Engler 1982]; monomer (1 * 41000, SDS-PAGE) [Doherty 1996]
Molecular weight in Escherichia phage T7: 41000 Da (equilibrium sedimentation) [Doherty 1996]; 41000 Da [Doherty 1999]
pH optimum in Escherichia phage T7: 7.2-7.7 (in Tris-HCl buffer) [Engler 1982]
pH range in Escherichia phage T7: 7.2-8.4 (7.2-7.7: maximal activity, 8.4: 50% of maximal activity) [Engler 1982]
Cloning in Escherichia phage T7: expression of domain 1, i.e. residues 1-240 and domain 2, i.e. residues 241-359 in Escherichia coli [Doherty 1999]
Purification in Escherichia phage T7: recombinant domain 1, i.e. residues 1-240 and domain 2, i.e. residues 241-359 [Doherty 1999]
Application in Escherichia phage T7: analysis (essential reagent in studies on nucleic acid structure and metabolism. In combination with polynucleotide kinase end-group labeling, DNA ligase can be used to identify 3'- and 5'-end groups at single-strand interruptions by nearest neighbor analysis. DNA) [Engler 1982]
Names used in Escherichia phage T7: T4 ATP ligase [Cao 2002]; ATP-dependent DNA ligase [Tomkinson 2006]

References:
[Lindahl 1992] Lindahl, T.; Barnes, D.E. Mammalian DNA ligases (1992), Annu. Rev. Biochem., 61, 251-281.
[Tomkinson 1997] Tomkinson, A.E.; Levin, D.S. Mammalian DNA ligases (1997), BioEssays, 19, 893-901.
[Lasko 1990a] Lasko, D.D.; Tomkinson, A.E.; Lindahl, T. Eukaryotic DNA ligases (1990), Mutat. Res., 236, 277-287.
[Engler 1982] Engler, M.J.; Richardson, C.C. DNA ligases (1982), The Enzymes, 3rd Ed. (Boyer, P. D. , ed. ), 15, 3-29.
[Maunders 1993] Maunders, M.J. DNA and RNA ligases (EC 6.5.1.1, EC 6.5.1.2, and EC 6.5.1.3) (1993), Methods Mol. Biol., 16, 213-230.
[Rabin 1987] Rabin, B.A.; Chase, J.W. DNA ligase from Drosophila melanogaster embryos. Substrate specificity and mechanism of action (1987), J. Biol. Chem., 262, 14105-14111.
[Rabin 1986] Rabin, B.A.; Hawley, R.S.; Chase, J.W. DNA ligase from Drosophila melanogaster embryos. Purification and physical characterization (1986), J. Biol. Chem., 261, 10637-10645.
[Teraoka 1984] Teraoka, H.; Sawai, M.; Tsukada, K. DNA ligase from mouse Ehrlich ascites tumor cells (1984), J. Biochem., 95, 1529-1532.
[Subramanya 1996] Subramanya, H.S.; Doherty, A.J.; Ashford, S.R.; Wigley, D.B. Crystal structure of an ATP-dependent DNA ligase from bacteriophage T7 (1996), Cell, 85, 607-615.
[Shuman 1996] Shuman, S. Closing the gap on DNA ligase (1996), Structure, 4, 653-656.
[Doherty 1996] Doherty, A.J.; Ashford, S.R.; Subramanya, H.S.; Wigley, D.B. Bacteriophage T7 DNA ligase. Overexpression, purification, crystallization, and characterization (1996), J. Biol. Chem., 271, 11083-11089.
[Montecuccho 1990] Montecuccho, A.; Pedrali-Noy, G.; Spadari, S.; Lestingi, M.; Ciarrocchi, G. Effects of DNA-binding drugs on T4 DNA ligase (1990), Biochem. J., 266, 379-384.
[Takahashi 1990] Takahashi, M.; Tomizawa, K. Purification and characterization of DNA ligase II from Drosophila melanogaster (1990), Eur. J. Biochem., 192, 735-740.
[Takahashi 1987] Takahashi, M.; Senshu, M. Two distinct DNA ligases from Drosophila melanogaster embryos (1987), FEBS Lett., 213, 345-352.
[Higashitani 1990] Higashitani, A.; Tabata, S.; Endo, H.; Hotta, Y. Purification of DNA ligases from mouse testis and their behavior during meiosis (1990), Cell Struct. Funct., 15, 67-72.
[Cao 2002] Cao, W. DNA ligases: Structure, function and mechanism (2002), Curr. Org. Chem., 6, 827-839.
[Doherty 1999] Doherty, A.J.; Wigley, D.B. Functional domains of an ATP-dependent DNA ligase (1999), J. Mol. Biol., 285, 63-71.
[Mills 2004] Mills, K.D.; Ferguson, D.O.; Essers, J.; Eckersdorff, M.; Kanaar, R.; Alt, F.W. Rad54 and DNA ligase IV cooperate to maintain mammalian chromatid stability (2004), Genes Dev., 18, 1283-1292.
[Gong 2004] Gong, C.; Martins, A.; Bongiorno, P.; Glickman, M.; Shuman, S. Biochemical and genetic analysis of the four DNA ligases of mycobacteria (2004), J. Biol. Chem., 279, 20594-20606.
[Zhu 2005a] Zhu, H.; Shuman, S. Novel 3'-ribonuclease and 3'-phosphatase activities of the bacterial non-homologous end-joining protein, DNA ligase D (2005), J. Biol. Chem., 280, 25973-25981.
[Zhu 2005b] Zhu, H.; Wang, L.K.; Shuman, S. Essential constituents of the 3'-phosphoesterase domain of bacterial DNA ligase D, a nonhomologous end-joining enzyme (2005), J. Biol. Chem., 280, 33707-33715.
[Zhu 2005c] Zhu, H.; Shuman, S. A primer-dependent polymerase function of Pseudomonas aeruginosa ATP-dependent DNA ligase (LigD) (2005), J. Biol. Chem., 280, 418-427.
[Pitcher 2005] Pitcher, R.S.; Tonkin, L.M.; Green, A.J.; Doherty, A.J. Domain structure of a NHEJ DNA repair ligase from Mycobacterium tuberculosis (2005), J. Mol. Biol., 351, 531-544.
[Tomkinson 2006] Tomkinson, A.E.; Vijayakumar, S.; Pascal, J.M.; Ellenberger, T. DNA ligases: Structure, reaction mechanism, and function (2006), Chem. Rev., 106, 687-699.
[Akey 2006] Akey, D.; Martins, A.; Aniukwu, J.; Glickman, M.S.; Shuman, S.; Berger, J.M. Crystal structure and nonhomologous end-joining function of the ligase component of Mycobacterium DNA ligase D (2006), J. Biol. Chem., 281, 13412-13423.
[Cohen 2006] Cohen, Z.; Bacharach, E.; Lavi, S. Mouse major satellite DNA is prone to eccDNA formation via DNA ligase IV-dependent pathway (2006), Oncogene, 25, 4515-4524.
[Yutin 2009] Yutin, N.; Koonin, E.V. Evolution of DNA ligases of nucleo-cytoplasmic large DNA viruses of eukaryotes: a case of hidden complexity (2009), Biol. Direct, 4, 51.
[Zhu 2010] Zhu, H.; Shuman, S. Gap filling activities of Pseudomonas DNA ligase D (LigD) polymerase and functional interactions of LigD with the DNA end-binding Ku protein (2010), J. Biol. Chem., 285, 4815-4825.
[Wright 2010] Wright, D.; DeBeaux, A.; Shi, R.; Doherty, A.J.; Harrison, L. Characterization of the roles of the catalytic domains of Mycobacterium tuberculosis ligase D in Ku-dependent error-prone DNA end joining (2010), Mutagenesis, 25, 473-481.
[Gao 2011] Gao, Y.; Katyal, S.; Lee, Y.; Zhao, J.; Rehg, J.; Russell, H.; McKinnon, P. DNA ligase III is critical for mtDNA integrity but not Xrcc1-mediated nuclear DNA repair (2011), Nature, 471, 240-246.
[Simsek 2011a] Simsek, D.; Furda, A.; Gao, Y.; Artus, J.; Brunet, E.; Hadjantonakis, A.K.; Van Houten, B.; Shuman, S.; McKinnon, P.J.; Jasin, M. Crucial role for DNA ligase III in mitochondria but not in Xrcc1-dependent repair (2011), Nature, 471, 245-248.
[Simsek 2011b] Simsek, D.; Brunet, E.; Wong, S.Y.; Katyal, S.; Gao, Y.; McKinnon, P.J.; Lou, J.; Zhang, L.; Li, J.; Rebar, E.J.; Gregory, P.D.; Holmes, M.C.; Jasin, M. DNA ligase III promotes alternative nonhomologous end-joining during chromosomal translocation formation (2011), PLoS Genet., 7, e1002080.
[de Ory 2016] de Ory, A.; Nagler, K.; Carrasco, B.; Raguse, M.; Zafra, O.; Moeller, R.; de Vega, M. Identification of a conserved 5'-dRP lyase activity in bacterial DNA repair ligase D and its potential role in base excision repair (2016), Nucleic Acids Res., 44, 1833-1844 .